E3 ubiquitin ligase: chn-1 (E3 ubiquitin-protein ligase CHIP)
Species: Caenorhabditis elegans
Database: UbiBrowser, known E3 ligase substrates
Description: E3 family: UBOX

Substrates (2):
- vps-34 (Phosphatidylinositol 3-kinase catalytic subunit type 3): We found that UBC-13 functions with UEV-1, a noncatalytic E2 variant, and CHN-1, a U-box-containing E3 ubiquitin ligase, to catalyze K63-linked poly-ubiquitination on VPS-34 both in vitro and in Caenorhabditis elegans Loss of ubc-13, uev-1, or chn-1 disrupts ubiquitin modification of VPS-34 and causes significantly reduced VPS-34 protein levels; PMID 29092895
- daf-2 (Insulin-like receptor subunit beta;Protein kinase domain-containing protein;receptor protein-tyrosine kinase): PMID 28431247
